Pathway: lipoprotein biosynthesis (signal peptide cleavage)
Organism: Shewanella woodyi (strain ATCC 51908 / MS32)

Class: Protein modification

Member: Lipoprotein signal peptidase, gene lspA (Swoo_1292), UniProt B1KIT6, EC 3.4.23.36
  Release of signal peptides from bacterial membrane prolipoproteins. Hydrolyzes -Xaa-Yaa-Zaa-|-(S,diacylglyceryl)Cys-, in which Xaa is hydrophobic (preferably Leu), and Yaa (Ala or Ser) and Zaa (Gly or Ala) have small, neutral side chains.
  Location: Cell inner membrane; Multi-pass membrane protein
  Function: This protein specifically catalyzes the removal of signal peptides from prolipoproteins.
  Evidence for the pathway: by sequence model
